Possible Homo sapiens genes, matched automatically to the figure's text: KDM4A, FOXD3, NF1, BRAF, BPTF, EZH2, EGFR, AXL, HGF, NRG1

Caption: Melanoma cells develop resistance to MAPK inhibitors by mutating (mut) or altering expression of a number of proteins which reactivate MAPK signaling and/or activate alternative survival pathways such as the PI3K pathway. Some alterations known to drive resistance are shown in blue. Targeting epigenetic regulators may be able to overcome these resistance mechanisms by targeting the resistance mechanism directly or downstream signaling.
Paper: Histone Modifications, Modifiers and Readers in Melanoma Resistance to Targeted and Immune Therapy. Stuart J Gallagher, et al. Cancers (Basel). 2015 Dec;7(4):1959-1982. PMC4695870, F2
Pathway figure: Melanoma cells develop resistance to MAPK inhibitors by mutating (mut) or altering expression of a number of proteins which reactivate MAPK signaling and/or activate alternative survival pathways such as the PI3K pathway
